# Miotine
KEGG compound C11763

Properties:
Formula: C12H18N2O2
Exact mass: 222.1368
Mol weight: 222.28

Cross-references:
PubChem: 13927
ChEBI: 6943
J-GLOBAL: J391.662F
